Regulon: DosR regulon
Organism: Nocardia farcinica IFM 10152
Source: RegPrecise 3
Regulator type: Transcription factor
Regulation mode: activator
Size: 10 genes in 8 operons
Method: comparative genomics reconstruction; positions are relative to the first gene's start codon
Biological process: Dormancy
Effector: Oxygen; Carbon monoxide; Nitric oxide
Regulator family: LuxR
Regulator locus tag: nfa19100, nfa28950
Regulog: DosR - Actinomycetales

Regulated operons:
- nfa19090. Site: CGAGGACTTTCGGCCCTG at -81 (score 4.6). Genes: nfa19090: hypothetical protein.
- nfa28920. Site: TGAGGACCTTCGGCACTG at -90 (score 4.2). Genes: nfa28920: hypothetical protein.
- adhA. Site: GCGAGACGATGGACCCGG at -343 (score 3.8). Genes: adhA (nfa28910): alcohol dehydrogenase.
- dosR-dosS. Site: CAGGGTCGGAGGACCCTC at -124 (score 4.2). Genes: dosR (nfa28950): two component transcriptional regulator, DosR; dosS (nfa28940): two-component sensor histidine kinase, DosS.
- usp. Site: GTGGGCCTTTCGGCCCCT at -106 (score 4.1). Genes: usp (nfa28970): universal stress protein.
- acg-otsB1. Sites: CCGGGGACAAAGTCCCCG at -188 (score 3.5); AAGAGTCGCCGGTCCCTT at -96 (score 3.4); CAGGGCCGGTCGGCCCGC at -74 (score 4.1). Genes: acg (nfa27670): nitroreductase; otsB1 (nfa27660): trehalose-6-phosphate phosphatase.
- nfa6080. Site: CCGGGACCTTCGTCCCAA at -169 (score 4.6). Genes: nfa6080: putative fatty acid desaturase.
- Mvan_0168. Site: GAGGGTCCTCCGACCCTG at -44 (score 4.2). Genes: Mvan_0168 (nfa28960): nitroreductase.
